Crovalimab (USAN/INN)
KEGG drug D11696
Also called: Crovalimab (genetical recombination) (JAN); Piasky (TN)

Properties
  Formula: C6430H9974N1726O2026S46
  Exact mass: 145257.7649
  Mol weight: 145347.3332
  Type: Peptide Monoclonal antibody
  Sequence: (Heavy chain) QVQLVESGGG LVQPGRSLRL SCAASGFTVH SSYYMAWVRQ APGKGLEWVG AIFTGSGAEY KAEWAKGRVT ISKDTSKNQV VLTMTNMDPV DTATYYCASD AGYDYPTHAM HYWGQGTLVT VSSASTKPGS VFPLAPSSKS TSGGTAALGC LVKDYFPEPV TVSWNSGALT SGVHTFPAVL QSSGLYSLSS VVTVPSSSLG TQTYICNVNH KPSNTKVDKK VEPKSCDKTH TCPPCPAPEL RRGPKVFLFP PKPKDTLMIS RTPEVTCVVV DVSHEDPEVK FNWYVDGVEV HNAKTKPREE QYNSTYRVVS VLTVLHQDWL NGKEYKCKVS NKGLPSSIEK TISKAKGQPR EPQVYTLPPS REEMTKNQVS LTCLVKGFYP SDIAVEWESN GQPENNYKTT PPVLDSDGSF FLYSKLTVDK SRWQQGNVFS CSVLHEALHA HYTRKELSLS P (Light chain) DIQMTQSPSS LSASVGDRVT ITCRASQGIS SSLAWYQQKP GKAPKLLIYG ASETESGVPS RFSGSGSGTD FTLTISSLQP EDFATYYCQN TKVGSSYGNT FGGGTKVEIK RTVAAPSVFI FPPSDEQLKS GTASVVCLLN NFYPREAKVQ WKVDNALQSG NSQESVTEQD SKDSTYSLSS TLTLSKADYE KHKVYACEVT HQGLSSPVTK SFNRGEC (Disulfide bridge: H22-H97, H150-H206, H226-L217, H232-H'232, H235-H'235, H267-H327, H373-H431, H'22-H'97, H'150-H'206, H'226-L'217, H'267-H'327, H'373-H'431, L23-L88, L137-L197, L'23-L'88, L'137-L'197)

Efficacy
  Anti-complement C5 antibody

Targets
  C5

Pathways of the targets
  Neuroactive ligand-receptor interaction (hsa04080)
  Complement and coagulation cascades (hsa04610)

Networks
  Complement cascade (nt06513)

Classification
  Anatomical Therapeutic Chemical (ATC) classification > L ANTINEOPLASTIC AND IMMUNOMODULATING AGENTS > L04 IMMUNOSUPPRESSANTS > L04A IMMUNOSUPPRESSANTS > L04AJ Complement inhibitors > L04AJ07 Crovalimab
  Therapeutic category of drugs in Japan > 6  Agents against pathologic organisms and parasites > 63  Biological preparations > 639  Miscellaneous > 6399  Others
  Target-based classification of drugs > Not elsewhere classified > Organismal systems > Complement and coagulation > C5
  New drug approvals in Japan [br08318.html] > Drugs with new active ingredients
  New drug approvals in the USA, Europe and Japan [br08328.html] > Approval dates by FDA, EMA and PMDA

Comment
  Treatment of paroxysmal nocturnal hemoglobinuria (PNH)
  Therapeutic category: 6399
  ATC code: L04AJ07
  Product: D11696<JP>

Cross-references
  CAS: 1917321-26-6
  PubChem: 405226562
